Pathway figure: TGFB canonical signaling pathway
Paper: TGF-β – an excellent servant but a bad master. Lenka Kubiczkova, et al. J Transl Med. 2012;10:183-183. PMC3494542, F2
Candidate Homo sapiens genes, from OCR of the figure and alias matching: TGFB1, TGFB2, TGFBR2, TGFBR1, TF, TGFB3

Caption: TGF-β canonical signaling pathway. After ligand binding, TGF-β receptors dimerize and phosphorylate intracellular SMAD proteins. Complex of SMAD2 and/or SMAD3 becomes phosphorylated by TβRI and forms a complex with SMAD4 which is subsequently transported into the nucleus where it binds with specific transcription factors (TF) and induces a transcription of TGF-β dependent genes
